UBTD1 regulates ceramide balance and endolysosomal positioning to coordinate EGFR signaling.
Source: Biofactoid, through Pathway Commons. Organism: Homo sapiens.
These relations were computed from reaction records, so a cited paper may support only one of the underlying steps.

Network:
UBTD1 changes the state of ASAH1.

Genes (2): ASAH1, UBTD1